Caption: Proposed MS fragmentation pathway for the [M+H]+ ion of coumarins [scopoletin (A), isofraxidin (B), chimsalicifoliusin A (C) and chimsalicifoliusin B (D)]
Paper: Analysis and identification of coumarins in different parts of Chimonanthus salicifolius and biosynthetic pathways prediction. Yu Jiang, et al. Front Plant Sci. 2025;16(NA). PMC12583175, F3
Pathway figure: Analysis and identification of coumarins in different parts of Chimonanthus salicifolius and biosynthetic pathways prediction
